Organism: Homo sapiens
Source: miRTarBase
Content: experimentally tested microRNA to target interactions; genes are those of the organism named

Weak evidence from HITS-CLIP, PMID 19536157 (1):
ZNF419

Weak evidence from HITS-CLIP, PMID 23313552 (2):
IRS2, RBM28

Weak evidence from HITS-CLIP, PMID 23824327 (15):
NEK9, TTC39A, GAN, REEP3, ANKRD45, SERF1B, EXPH5, ZNF554, UTP4, POFUT4, OR51E2, FJX1, FAM216B, TMEM59, SERF1A

Weak evidence from HITS-CLIP, PMID 28735896 (1):
- DLK1 (delta like non-canonical Notch ligand 1)

Weak evidence from PAR-CLIP, PMID 20371350 (2):
DEK TMPPE

Weak evidence from PAR-CLIP, PMID 21572407 (2):
- NUCKS1 (nuclear casein kinase and cyclin dependent kinase substrate 1)
- LIN52 (lin-52 DREAM MuvB core complex component)

Weak evidence from PAR-CLIP, PMID 22012620 (3):
- TXNL1 (thioredoxin like 1)
- LINC03122 (long independently transcribed non-coding RNA 3122)
- IGF1R (insulin like growth factor 1 receptor)

Weak evidence from PAR-CLIP, PMID 22100165 (2):
HDIP1, NUDT16

Weak evidence from PAR-CLIP, PMID 23446348 (5):
BBX, SPRING1, FERMT2, ZNF394, ARHGAP42

Weak evidence from PAR-CLIP, PMID 23592263 (7):
- SIX5 (SIX homeobox 5)
- C8orf58 (chromosome 8 open reading frame 58)
- ZNF607 (zinc finger protein 607)
- TSTD2 (thiosulfate sulfurtransferase like domain containing 2)
- PPIA (peptidylprolyl isomerase A)
- ABCC6 (ATP binding cassette subfamily C member 6)
- TRAM1 (translocation associated membrane protein 1)

Weak evidence from PAR-CLIP, PMID 24398324 (1):
- TMEM94 (transmembrane protein 94)

Weak evidence from PAR-CLIP, PMID 26701625 (3):
- MAP2K7 (mitogen-activated protein kinase kinase 7)
- SCN4B (sodium voltage-gated channel beta subunit 4)
- ZNF609 (zinc finger protein 609)

Weak evidence from PAR-CLIP, PMID 27292025 (3):
- LGALS3BP (galectin 3 binding protein)
- APOBEC4 (apolipoprotein B mRNA editing enzyme catalytic polypeptide like 4)
- YWHAB (tyrosine 3-monooxygenase/tryptophan 5-monooxygenase activation protein beta)

microRNA: hsa-miR-4299
